Organism: multiple species (generic pathway)

Steps (the source gives no order; links and order are inferred where one step's product is used by another):

Step 1: State transition
Inputs: Complex (Rho/GTP)
Outputs: Pi + Complex (GDP/Rho)
Catalysed by: Rho GAPs
Where:
  Complex (Rho/GTP) = complex of Rho {active}, GTP
  Rho: family of Homo sapiens RHOC; Aspergillus nidulans FGSC A4 rhoA; Bos taurus RHOC, RHOJ; Caenorhabditis briggsae A0AAE9AC49; Caenorhabditis elegans rho-1; Candida albicans SC5314 RHO1; Canis lupus familiaris RHOJ; Drosophila melanogaster Rho1; Eremothecium gossypii ATCC 10895 RHO1; Gallus gallus cRhoB; Mus musculus Rhoj, Rhoc; Nematostella vectensis NEMVEDRAFT_v1g243859; Ornithorhynchus anatinus RHOB; Pan troglodytes RHOC; Saccharomyces cerevisiae S288C RHO1; Schizosaccharomyces pombe 972h- rho4, rho1, rho5; Sclerotinia sclerotiorum 1980 UF-70 SS1G_03867; Trichoplax adhaerens TRIADDRAFT_20369
  Complex (GDP/Rho) = complex of Rho, GDP
  Rho GAPs: family of Homo sapiens ARHGAP8, ARHGAP1; Bos taurus ARHGAP1; Caenorhabditis briggsae A0AAE9J7D1; Caenorhabditis elegans rga-1; Canis lupus familiaris ARHGAP1; Drosophila melanogaster RhoGAP68F; Macaca mulatta ARHGAP1, ARHGAP8; Monodelphis domestica F6W5V4; Mus musculus Arhgap1, Prr5; Pan troglodytes ARHGAP1; Rattus norvegicus Prr5, Arhgap1
Next: step 2

Step 2: State transition
Inputs: Complex (GDP/Rho)
Outputs: Complex (Rho/GTP)
Catalysed by: Rho GEFs
Where:
  Rho GEFs: family of Homo sapiens ARHGEF1; Mus musculus Arhgef1; Pan troglodytes ARHGEF1; Rattus norvegicus Arhgef1
Next: step 1, step 6, step 3

Step 3: State transition
Inputs: ROCK
Outputs: ROCK {active}
Catalysed by: Complex (Rho/GTP)
Where:
  ROCK: family of Homo sapiens ROCK2, ROCK1; Bos taurus ROCK2; Caenorhabditis elegans let-502; Canis lupus familiaris ROCK2; Danio rerio rock2a; Drosophila melanogaster Rok; Gallus gallus ROCK2; Macaca mulatta ROCK1, ROCK2; Monodelphis domestica A0A5F8H6U5, ROCK2; Mus musculus Rock1, Rock2; Pan troglodytes ROCK2; Rattus norvegicus Rock2, Rock1
Next: step 4, step 14

Step 4: State transition
Inputs: MLCK
Outputs: MLCK {active}
Catalysed by: ROCK {active}
Where:
  MLCK: family of Homo sapiens MYLK2, MYLK3, MYLK; Bos taurus MYLK; Caenorhabditis elegans mlck-1; Gallus gallus MYLK2, Mylk; Mus musculus Mylk2; Pan troglodytes MYLK2, MYLK, MYLK3; Rattus norvegicus Mylk2
Next: step 5

Step 5: State transition
Inputs: Myosin
Outputs: Myosin {active}
Catalysed by: MLCK {active}
Where:
  Myosin: family of Homo sapiens MYH13, MYO3A, MYH8, MYH14, MYH10, MYH7B, MYH4, MYH7, MYH2, MYO3B, MYH3, MYH6, MYH1, MYH11, MYH9; Bos taurus MYH13, MYH7, MYH1, MYH8, MYH2, MYH14, MYH4, MYH11, MYH6, MYH10, MYH3, MYH9, MYH7B; Canis lupus familiaris MYH3, MYH4, MYH10, MYH7B, MYH14, MYH11, MYH8, MYH9, MYH1; Danio rerio myhz1.1, myhz1.2, myhb, myhz1.3, myo3a, myh10, myhc4, myha, myhz2; Drosophila melanogaster ninaC, zip; Gallus gallus MYH11, MYH15, MYH10, MYH1B; Macaca mulatta MYH13, MYH4, MYO3A, MYH11, MYH3, MYO3B; Monodelphis domestica MYH11, A0A5F8GKN4, MYH7, MYH4; Mus musculus Myh3, Myh7b, Myh4, Myh13, Myh2, Myh1, Myh6, Myh7, Myo3a, Myh11, Myh8, Myh14, Myh9, Myh10; Ornithorhynchus anatinus MYH11, MYH9; Pan troglodytes MYH13, MYO3B, MYH14, MYH8, MYH9, MYH1, MYH2, MYH11, MYH7B, MYH10, MYH4, MYO3A; Rattus norvegicus Myh7, Myh9, Myh7b, Myh14, Myh10, Myh6, Myo3a, Myh4
Next: step 20

Step 6: State transition
Inputs: mDia
Outputs: mDia {active}
Catalysed by: Complex (Rho/GTP)
Where:
  mDia: family of Homo sapiens DIAPH1, DIAPH2; Macaca mulatta DIAPH2, DIAPH1; Mus musculus Diaph3, Diaph1; Pan troglodytes DIAPH2; Rattus norvegicus Diaph3, Diaph1
Next: step 7

Step 7: State transition
Inputs: tubulin
Outputs: Complex (tubulin/tubulin)
Catalysed by: mDia {active}
Where:
  tubulin: family of Homo sapiens TUBB2B, TUBB2A, TUBB, TUBB3, TUBB1, TUBB6, TUBB4B, TUBB8, TUBB4A; Anopheles gambiae 1271023; Arabidopsis thaliana TUBB9, TUBB1, TUBB4, TUBB2, TUBB8; Aspergillus nidulans FGSC A4 tubC, benA; Batrachochytrium dendrobatidis JAM81 BATDEDRAFT_15405, BATDEDRAFT_37213; Bos taurus TUBB2B, TUBB, TUBB3, TUBB4A, TUBB6, TUBB4B; Branchiostoma floridae LOC118431908, LOC118412815; Caenorhabditis briggsae A0AAE9FCT0; Caenorhabditis elegans tbb-4, tbb-1, tbb-6, tbb-2, mec-7, ben-1; Canis lupus familiaris TUBB4A, TUBB; Chlamydomonas reinhardtii CHLRE_12g542250v5; Ciona intestinalis LOC100184511; Danio rerio zgc:65894, tubb4bb, tubb6, tubb5, tubb4ba, tubb2; Dictyostelium discoideum tubB; Dictyostelium purpureum DICPUDRAFT_47166; Drosophila melanogaster betaTub65B, betaTub60D, betaTub56D, betaTub85D; Eremothecium gossypii ATCC 10895 AGOS_ACR225C; Gallus gallus TUBB1, TUBB, TUBB2B, P09652, TUBB4B, TUBB3, TUBB6; Giardia lamblia ATCC 50803 GL50803_00101291; Ixodes scapularis LOC8026892, LOC8033653; Leishmania major LMJF_21_1860, LMJF_33_0792, LMJF_08_1230; Macaca mulatta TUBB2B, TUBB, LOC106996503, TUBB3, TUBB1; Monodelphis domestica TUBB1, A0A5F8H8U7, TUBB6, TUBB; Mus musculus Tubb6, Tubb1, Tubb2b, Tubb2a, Tubb3, Tubb4b, Tubb4a, Tubb5; Nematostella vectensis NEMVEDRAFT_v1g245773, NEMVEDRAFT_v1g229095, NEMVEDRAFT_v1g167737, NEMVEDRAFT_v1g118944; Neurospora crassa OR74A tub-2; Ornithorhynchus anatinus TUBB, TUBB6, LOC114805411; Oryza sativa Japonica Group TUBB2, TUBB7, TUBB8, TUBB1, TUBB6, TUBB3, TUBB4; Pan troglodytes LOC750209, TUBB4B, TUBB1, TUBB, TUBB4A, TUBB8, TUBB3; Parastagonospora nodorum SN15 A0A7U2I2X9; Physcomitrium patens LOC112282495, LOC112283545, LOC112282642, LOC112283884, LOC112285519, LOC112278684, Pp3c21_17170; Plasmodium falciparum 3D7 PF10_0084; Pristionchus pacificus WBGene00273840, WBGene00092447, WBGene00111311; Puccinia graminis f. sp. tritici CRL 75-36-700-3 PGTG_12204; Rattus norvegicus Tubb2b, Tubb5, Tubb2a, Tubb3, Tubb4b; Saccharomyces cerevisiae S288C TUB2; Schizosaccharomyces pombe 972h- nda3; Sclerotinia sclerotiorum 1980 UF-70 SS1G_04652; Strongylocentrotus purpuratus LOC115918681, LOC755967, LOC594413, LOC587631, LOC591018; Thalassiosira pseudonana TUB2; Trichomonas vaginalis G3 TVAG_034440, TVAG_008680; Trichoplax adhaerens TRIADDRAFT_63686; Trypanosoma brucei brucei TREU927 TB927.1.2330; Xenopus tropicalis tubb, tubb2b
  Complex (tubulin/tubulin) = complex of 4 tubulin
  tubulin (as a complex) = complex of tubulin
Next: step 8, Axonal plasticity

Step 8: State transition
Inputs: Complex (tubulin/tubulin)
Outputs: tubulin
Catalysed by: Op18/stathmin {active}
Where:
  Op18/stathmin: family of Homo sapiens STMN4, STMN1; Bos taurus STMN1; Gallus gallus STMN1; Macaca mulatta STMN4; Monodelphis domestica STMN1; Mus musculus Stmn1, Stmn4; Rattus norvegicus Stmn4, Stmn1
Next: step 7, Axonal plasticity

Step 9: State transition
Inputs: Complex (GDP/Cdc42)
Outputs: Complex (Cdc42/GTP)
Catalysed by: Rho GEFs
Where:
  Complex (GDP/Cdc42) = complex of GDP, Cdc42
  Cdc42: family of Homo sapiens RHOU, CDC42; Anopheles gambiae Cdc42; Bos taurus RHOU; Branchiostoma floridae LOC118430530; Canis lupus familiaris CDC42; Danio rerio cdc42; Drosophila melanogaster Cdc42; Eremothecium gossypii ATCC 10895 CDC42; Gallus gallus CDC42; Ixodes scapularis LOC120837088; Macaca mulatta CDC42; Monodelphis domestica CDC42; Mus musculus Rhou, Cdc42; Rattus norvegicus Cdc42; Saccharomyces cerevisiae S288C CDC42; Schizosaccharomyces pombe 972h- cdc42; Xenopus tropicalis cdc42
  Complex (Cdc42/GTP) = complex of Cdc42 {active}, GTP
Next: step 13, step 10, step 18

Step 10: State transition
Inputs: Complex (Cdc42/GTP)
Outputs: Pi + Complex (GDP/Cdc42)
Catalysed by: Rho GAPs
Next: step 9

Step 11: State transition
Inputs: Complex (GDP/Rac)
Outputs: Complex (Rac/GTP)
Catalysed by: Rho GEFs
Where:
  Complex (GDP/Rac) = complex of GDP, Rac
  Rac: family of Homo sapiens RAC2, RAC1; Bos taurus RAC2; Branchiostoma floridae LOC118428683; Caenorhabditis elegans rac-2; Danio rerio rac3a, rac1b, rac1a, rac3b; Dictyostelium discoideum rac1B, racE, racA, racB; Dictyostelium purpureum racE, rac1A; Drosophila melanogaster Rac2, Rac1; Entamoeba histolytica HM-1:IMSS EHI_197840, RACA, RACC; Gallus gallus RAC1; Macaca mulatta A0A5F8A3D7; Monodelphis domestica RAC3; Mus musculus Rac2, Rac1; Oryza sativa Japonica Group RAC5, RAC6; Physcomitrium patens LOC112289166; Rattus norvegicus Rac2, Rac1; Xenopus tropicalis rac1
  Complex (Rac/GTP) = complex of GTP, Rac {active}
Next: step 13, step 12, step 18

Step 12: State transition
Inputs: Complex (Rac/GTP)
Outputs: Pi + Complex (GDP/Rac)
Catalysed by: Rho GAPs
Next: step 11

Step 13: State transition
Inputs: PAK
Outputs: PAK {active}
Catalysed by: Complex (Cdc42/GTP) | Complex (Rac/GTP)
Where:
  PAK: family of Homo sapiens PAK2, PAK4, PAK5, PAK6, PAK3, PAK1; Bos taurus PAK1, PAK3, PAK2, PAK5, PAK4, PAK6; Caenorhabditis elegans pak-1; Canis lupus familiaris PAK4, PAK5, PAK2, PAK1; Drosophila melanogaster mbt; Gallus gallus PAK1, PAK2, PAK3; Macaca mulatta PAK1, PAK2, PAK5, PAK6, PAK4; Monodelphis domestica PAK3, F7CU42; Mus musculus Pak5, Pak1, Pak4, Pak2, Pak6, Pak3; Ornithorhynchus anatinus PAK3; Pan troglodytes PAK6, PAK2, PAK3, PAK5; Rattus norvegicus Pak6, Pak4, Pak2, Pak1, Pak5, Pak3; Xenopus tropicalis pak2, pak4
Next: step 14, step 17

Step 14: State transition
Inputs: LIMK
Outputs: LIMK {active}
Catalysed by: ROCK {active} | PAK {active}
Where:
  LIMK: family of Homo sapiens LIMK1; Bos taurus LIMK1; Gallus gallus LIMK1; Monodelphis domestica F6X673; Mus musculus Limk1; Pan troglodytes LIMK1; Rattus norvegicus Limk1
Next: step 15

Step 15: State transition
Inputs: Cofilin {active}
Outputs: Cofilin
Catalysed by: LIMK {active}
Where:
  Cofilin: family of Homo sapiens CFL1, CFL2; Bos taurus CFL1, CFL2; Canis lupus familiaris CFL2; Gallus gallus CFL2; Macaca mulatta CFL1; Monodelphis domestica F7DWP5; Mus musculus Cfl2; Pan troglodytes CFL2; Rattus norvegicus Cfl1, Cfl2; Saccharomyces cerevisiae S288C COF1; Schizosaccharomyces pombe 972h- cof1; Xenopus tropicalis cfl1
Next: step 16

Step 16: State transition
Inputs: Cofilin
Outputs: Cofilin {active}
Catalysed by: Slingshot
Where:
  Slingshot: family of Homo sapiens SSH1; Drosophila melanogaster ssh; Macaca mulatta SSH1; Mus musculus Ssh2, Ssh3; Rattus norvegicus Ssh3
Next: step 15, step 20, Axonal plasticity

Step 17: State transition
Inputs: Op18/stathmin {active}
Outputs: Op18/stathmin
Catalysed by: PAK {active}

Step 18: Heterodimer association
Inputs: ARP2/3 + N-WASP
Outputs: Complex (N-WASP/ARP2/ 3)
Catalysed by: Complex (Rac/GTP) | Complex (Cdc42/GTP)
Where:
  ARP2/3: family of Homo sapiens ARPC3, ARPC2, ARPC4, ARPC5, ARPC1B, ARPC1A; Anopheles gambiae 1279875, 1281462, 1281871; Arabidopsis thaliana ARPC1A, ARPC1B; Bos taurus ARPC1B, ARPC1A, ARPC2, ARPC4, ARPC5, ARPC3; Branchiostoma floridae LOC118415724; Caenorhabditis briggsae A0AAE9JB91, A0AAE9D8T2, A0AAE9JCC4; Caenorhabditis elegans arx-5, arx-3, arx-6; Canis lupus familiaris ARPC1B, A0A8I3N5B8, ARPC4; Danio rerio arpc1a, arpc5b; Dictyostelium discoideum arcD, arcB, arcE, arcC, arcA; Dictyostelium purpureum DICPUDRAFT_85721; Drosophila melanogaster Arpc3B, Arpc2, Arpc1, Arpc4; Gallus gallus RCJMB04_17n4; Macaca mulatta ARPC3; Monodelphis domestica LOC103104271, F6U132, F6X9N6, ARPC4; Mus musculus Arpc2, Arpc3, Arpc1a, Arpc5, Arpc1b, Arpc4; Nematostella vectensis NEMVEDRAFT_v1g236559; Ornithorhynchus anatinus ARPC3, ARPC1A; Pan troglodytes ARPC1B, ARPC3, ARPC5, ARPC2, ARPC4, ARPC1A; Rattus norvegicus Arpc3, Arpc1b, Arpc2, Arpc5, Arpc4; Saccharomyces cerevisiae S288C ARC40, ARC15, ARC18, ARC19; Schizosaccharomyces pombe 972h- arc3, arc4, arc1, arc5, arc2; Xenopus tropicalis arpc2
  N-WASP: family of Homo sapiens WASL; Bos taurus WASL; Canis lupus familiaris WASL; Gallus gallus WASL; Macaca mulatta WASL; Mus musculus Wasl; Ornithorhynchus anatinus WASL; Pan troglodytes WASL
  Complex (N-WASP/ARP2/ 3) = complex of ARP2/3, N-WASP {active}
Next: step 19

Step 19: State transition
Inputs: Actin + Complex (Profilin/Actin)
Outputs: Complex (Actin/Actin) + Profilin
Catalysed by: Complex (N-WASP/ARP2/ 3)
Where:
  Actin: family of Homo sapiens ACTC1, ACTG1, ACTBL2, ACTA2, ACTA1, ACTG2, ACTB; Anopheles gambiae 1281498, Act5C; Arabidopsis thaliana ACT7, ACT12, ACT4, ACT9, ACT2, ACT5; Aspergillus nidulans FGSC A4 acnA; Bos taurus ACTB, ACTA1, ACTA2, ACTC1, ACTG1, ACTG2; Branchiostoma floridae LOC118428935, LOC118429848, LOC118428931, LOC118404043, LOC118429843, LOC118424557, LOC118430578, LOC118429847, LOC118411412, LOC118412592, LOC118428830, LOC118430581, LOC118429845, LOC118429849, LOC118429846; Caenorhabditis briggsae A0AAE9EZP3; Caenorhabditis elegans act-5, act-2, act-4, act-3, act-1; Canis lupus familiaris ACTB; Chlamydomonas reinhardtii CHLRE_13g603700v5; Ciona intestinalis LOC100176797, F6SCP4, LOC100185123; Cryptococcus deneoformans JEC21 CNA04650; Danio rerio acta1b, acta2, acta1a, actc1b, actb2, F1RCB6, actc2, actb1; Dictyostelium discoideum act23, act3, act18, act22, act10, act1; Dictyostelium purpureum DICPUDRAFT_48914, DICPUDRAFT_46519, DICPUDRAFT_90232; Drosophila melanogaster Arp53D, Act5C, Act87E, Act79B, Act57B, Act42A, Act88F; Entamoeba histolytica HM-1:IMSS EHI_107290; Eremothecium gossypii ATCC 10895 ACT1; Gallus gallus ACTG2, ACTC1, ACTA1, ACTA2, ACTB, ACTG1, ACTG1L; Giardia lamblia ATCC 50803 GL50803_0040817; Leishmania major ACT; Macaca mulatta ACTB, ACTG2, ACTC1, ACTG1; Monodelphis domestica LOC100029767, LOC100020439, LOC103092677, ACTG2, ACTBL2, ACTG1, ACTC1, LOC100016601, LOC130456557; Monosiga brevicollis MONBRDRAFT_37852; Mus musculus Acta2, Actb, Actg1, Actc1, Acta1, Actbl2, Actg2; Mycosarcoma maydis UMAG_11232; Nematostella vectensis NEMVEDRAFT_v1g234494, NEMVEDRAFT_v1g242065, NEMVEDRAFT_v1g210933, NEMVEDRAFT_v1g188243, NEMVEDRAFT_v1g169611; Neurospora crassa OR74A act; Ornithorhynchus anatinus ACTG2, ACTB, LOC100073534, LOC100092493; Oryza sativa Japonica Group ACT7, Os05g0438800, A0A0P0XZ28, ACT2, ACT3, Os05g0106600, ACT1, Os12g0163700; Pan troglodytes ACTBL2, ACTB, ACTA1, ACTC1; Parastagonospora nodorum SN15 A0A7U2I1Q5; Physcomitrium patens LOC112281251, LOC112281618, LOC112287653, LOC112289521, LOC112280574, LOC112289636; Plasmodium falciparum 3D7 ACT2, ACT1; Pristionchus pacificus WBGene00275837, WBGene00098673; Puccinia graminis f. sp. tritici CRL 75-36-700-3 PGTG_05488; Rattus norvegicus Actbl2, Actg2, Actg1, Actc1, Actb, Acta1; Saccharomyces cerevisiae S288C ACT1; Schizosaccharomyces pombe 972h- act1; Sclerotinia sclerotiorum 1980 UF-70 SS1G_08733; Strongylocentrotus purpuratus LOC581500, CYIIIB, CYIIIA, LOC581650, LOC592912; Trichomonas vaginalis G3 TVAG_090470, A0A8U0WPZ0, TVAG_512800, TVAG_054030; Trichoplax adhaerens TRIADDRAFT_56111, TRIADDRAFT_35956, TRIADDRAFT_63375, TRIADDRAFT_49626; Trypanosoma brucei brucei TREU927 Tb09.211.0620; Xenopus tropicalis actc1, acta2, actb, actg1, acta4, MGC75582; Yarrowia lipolytica CLIB122 ACT1
  Complex (Profilin/Actin) = complex of Actin, Profilin
  Profilin: family of Homo sapiens PFN1, PFN3, PFN2; Arabidopsis thaliana PRF3, PRF2, PRF4; Bos taurus PFN3, PFN1, PFN2, E1BHJ0; Branchiostoma floridae LOC118423149; Caenorhabditis elegans pfn-3, pfn-1; Candida albicans SC5314 PFY1; Chlamydomonas reinhardtii CHLRE_10g427250v5; Dictyostelium discoideum proB, proC, proA; Drosophila melanogaster chic; Entamoeba histolytica HM-1:IMSS EHI_176140; Macaca mulatta PFN1; Monodelphis domestica PFN1, PFN2; Mus musculus Pfn2, Pfn1, Pfn3; Ornithorhynchus anatinus PFN2; Oryza sativa Japonica Group Os10g0323600; Pan troglodytes PFN1, PFN2; Rattus norvegicus Pfn1, Pfn2; Saccharomyces cerevisiae S288C PFY1; Schizosaccharomyces pombe 972h- cdc3; Trypanosoma brucei brucei TREU927 Tb11.01.5350
  Complex (Actin/Actin) = complex of 4 Actin
  Actin (as a complex) = complex of Actin
Next: step 20, step 21, Axonal plasticity

Step 20: State transition
Inputs: Complex (Actin/Actin)
Outputs: Actin
Catalysed by: Myosin {active} | Cofilin {active}
Next: step 21, step 19

Step 21: Heterodimer association
Inputs: Profilin + Actin
Outputs: Complex (Profilin/Actin)
Catalysed by: Ena/VASP
Where:
  Ena/VASP: family of Homo sapiens ENAH, VASP; Canis lupus familiaris VASP; Gallus gallus ENAH; Mus musculus Vasp, Enah, Evl; Rattus norvegicus Vasp, Evl, Enah
Next: step 19

Genes (70): ACTA1, ACTA2, ACTB, ACTBL2, ACTC1, ACTG1, ACTG2, ARHGAP1, ARHGAP8, ARHGEF1, ARPC1A, ARPC1B, ARPC2, ARPC3, ARPC4, ARPC5, CDC42, CFL1, CFL2, DIAPH1, DIAPH2, ENAH, LIMK1, MYH1, MYH10, MYH11, MYH13, MYH14, MYH2, MYH3, MYH4, MYH6, MYH7, MYH7B, MYH8, MYH9, MYLK, MYLK2, MYLK3, MYO3A, MYO3B, PAK1, PAK2, PAK3, PAK4, PAK5, PAK6, PFN1, PFN2, PFN3, RAC1, RAC2, RHOC, RHOU, ROCK1, ROCK2, SSH1, STMN1, STMN4, TUBB, TUBB1, TUBB2A, TUBB2B, TUBB3, TUBB4A, TUBB4B, TUBB6, TUBB8, VASP, WASL

Pathway: Cytoskeletal regulation by Rho GTPase
PANTHER Pathway P00016

Outcomes:
- Axonal plasticity: regulated by: Complex (Actin/Actin)
- Axonal plasticity: regulated by: Complex (tubulin/tubulin)
- Axonal plasticity: regulated by: tubulin
- Axonal plasticity: regulated by: Cofilin {active}

Actin and microtubules are major cytoskeletal elements of most cells including neurons. In order for a cell to move and change shape, its cytoskeleton must undergo rearrangements that involve breaking down and reforming filaments. This pathway illustrates such change regulated by Rho GTPase.
Medline=12677003
Medline=12796474
Medline=14598374
PMID: 12677003
PMID: 12796474
PMID: 14598374